igf-1 signaling pathway
Signed pathway graph from BioCarta. Organism: Homo sapiens.

- CSNK2A1 activates or gives rise to (+) SRF; JUN
- IGF-1/IGF-1/IGF-1R-alpha/IGF-1R-alpha/IGF-1R-beta/IGF-1R-beta is a complex of IGF-1R-alpha/IGF-1R-alpha/IGF-1R-beta/IGF-1R-beta/IRS-1, IGF1
- IGF-1/IGF-1/IGF-1R-alpha/IGF-1R-alpha/IGF-1R-beta/IGF-1R-beta activates or gives rise to (+) SHC/GRB2/SOS-1
- SHC/GRB2/SOS-1 activates or gives rise to (+) HRAS
- IRS1 is released or formed from IGF-1R-alpha/IGF-1R-alpha/IGF-1R-beta/IGF-1R-beta/IRS-1, IGF1
- IRS1 activates or gives rise to (+) GRB2; PI3K; PTPN11
- guanosine 5`-triphosphate activates or gives rise to (+) nucleoside diphosphate; HRAS
- MAPK8 activates or gives rise to (+) JUN
- RASA1 activates or gives rise to (+) HRAS
- SHP-2/GRB2/SOS-1 is a complex of SOS1, PTPN11, GRB2
- SHP-2/GRB2/SOS-1 activates or gives rise to (+) HRAS
- HRAS activates or gives rise to (+) RAF1; nucleoside diphosphate
- RAF1 activates or gives rise to (+) MAP2K1
- MAP2K1 activates or gives rise to (+) MAPK3
- MAPK3 activates or gives rise to (+) ELK1; MAPK3
- ELK1 activates or gives rise to (+) FOS
- AP-1 is a complex of FOS, JUN
- ELK-1/SRF/SRF is a complex of SRF, ELK1

Genes (16): CSNK2A1, ELK1, FOS, GRB2, HRAS, IGF1, IRS1, JUN, MAP2K1, MAPK3, MAPK8, PTPN11, RAF1, RASA1, SOS1, SRF